A KEGG BRITE hierarchy (part 25 of 34)

## 2. Transferase reactions
      R11612 CDP-glycerol + 4-O-[(2R)-1-Glycerophospho]-N-acetyl-beta-D-mannosaminyl-(1->4)-N-acetyl-alpha-D-glucosaminyl-diphospho-ditrans,octacis-undecaprenol  CMP + 4-O-Di[(2R)-1-glycerophospho]-N-acetyl-beta-D-mannosaminyl-(1->4)-N-acetyl-alpha-D-glucosaminyl-diphospho-ditrans,octacis-undecaprenol
      R12868 CDP-glycerol + 4-O-[(2R)-1-Glycerophospho]-N-acetyl-beta-D-mannosaminyl-(1->4)-N-acetyl-alpha-D-glucosaminyl-diphospho-ditrans,octacis-undecaprenol  CMP + G13172
    2.7.8.46
      R11613 CDP-ribitol + 4-O-[(2R)-1-Glycerophospho]-N-acetyl-beta-D-mannosaminyl-(1->4)-N-acetyl-alpha-D-glucosaminyl-diphospho-ditrans,octacis-undecaprenol  CMP + 4-O-[1-D-Ribitylphospho-(2R)-1-glycerophospho]-N-acetyl-beta-D-mannosaminyl-(1->4)-N-acetyl-alpha-D-glucosaminyl-diphospho-ditrans,octacis-undecaprenol
      R12864 CDP-ribitol + 4-O-[(2R)-1-Glycerophospho]-N-acetyl-beta-D-mannosaminyl-(1->4)-N-acetyl-alpha-D-glucosaminyl-diphospho-ditrans,octacis-undecaprenol  CMP + Und-PP-GlcNAc-ManNAc-GroP-RboP
    2.7.8.47
      R11614 n CDP-ribitol + 4-O-[1-D-Ribitylphospho-(2R)-1-glycerophospho]-N-acetyl-beta-D-mannosaminyl-(1->4)-N-acetyl-alpha-D-glucosaminyl-diphospho-ditrans,octacis-undecaprenol  n CMP + 4-O-[(1-D-Ribitylphospho)n-(1-D-ribitylphospho)-(2R)-1-glycerophospho]-N-acetyl-beta-D-mannosaminyl-(1->4)-N-acetyl-alpha-D-glucosaminyl-diphospho-ditrans,octacis-undecaprenol
      R12865 n CDP-ribitol + Und-PP-GlcNAc-ManNAc-GroP-RboP  n CMP + PolyRboP-WTA
    2.7.8.48
      R01503 CDP-ethanolamine + N-Acylsphingosine  CMP + Ceramide phosphoethanolamine
      R13541 Phosphatidylethanolamine + N-Acylsphingosine  Ceramide phosphoethanolamine + 1,2-Diacyl-sn-glycerol
    2.7.8.-
      R01625 CoA + Apo-[acyl-carrier protein]  Adenosine 3',5'-bisphosphate + Acyl-carrier protein
      R04921 CMP-2-aminoethylphosphonate + N-Acylsphingosine  Ceramide 2-aminoethylphosphonate + CMP
      R07390 2 Phosphatidylglycerol  Cardiolipin + Glycerol
      R11062 Phosphatidylglycerol + Phosphatidylethanolamine  Cardiolipin + Ethanolamine
      R12294 Phospho-core M3 + CDP-ribitol  G13093 + CMP
      R12295 G13093 + CDP-ribitol  G13094 + CMP
      R12816 UDP-AATGal + di-trans,poly-cis-Undecaprenyl phosphate  G13195 + UMP
      R12821 CDP-choline + G13199  CMP + G13200
      R12822 CDP-choline + G13200  CMP + G13201
      R13328 1D-myo-Inositol 3-phosphate + CDP-diacylglycerol  1-Phosphatidyl-1D-myo-inositol 3-phosphate + CMP
  2.7.9 Phosphotransferases with paired acceptors
    2.7.9.1
      R00206 ATP + Pyruvate + Orthophosphate  AMP + Phosphoenolpyruvate + Diphosphate
    2.7.9.2
      R00199 ATP + Pyruvate + H2O  AMP + Phosphoenolpyruvate + Orthophosphate
    2.7.9.3
      R03595 ATP + Hydrogen selenide + H2O  AMP + Selenophosphoric acid + Orthophosphate
    2.7.9.6
      R11964 ATP + Rifampicin + H2O  AMP + 21-Phosphorifampicin + Orthophosphate
  2.7.10 Protein-tyrosine kinases
    2.7.10.1
      R02584 ATP + Protein tyrosine  ADP + Protein tyrosine phosphate
    2.7.10.2
      R02584 ATP + Protein tyrosine  ADP + Protein tyrosine phosphate
    2.7.10.3
      R02584 ATP + Protein tyrosine  ADP + Protein tyrosine phosphate
  2.7.11 Protein-serine/threonine kinases
    2.7.11.1
      R00162 ATP + Protein  ADP + Phosphoprotein
      R03632 ATP + Protamine  ADP + O-Phosphoprotamine
    2.7.11.2
      R03449 ATP + [Pyruvate dehydrogenase (acetyl-transferring)]  ADP + [Pyruvate dehydrogenase (acetyl-transferring)] phosphate
    2.7.11.3
      R04589 ATP + Dephospho-[[hydroxymethylglutaryl-CoA reductase (NADPH)]kinase]  ADP + [[Hydroxymethylglutaryl-CoA reductase (NADPH)]kinase]
    2.7.11.4
      R03516 ATP + [3-Methyl-2-oxobutanoate dehydrogenase (2-methylpropanoyl-transferring)]  ADP + [3-Methyl-2-oxobutanoate dehydrogenase (2-methylpropanoyl-transferring)] phosphate
    2.7.11.5
      R04401 ATP + [Isocitrate dehydrogenase (NADP+)]  ADP + [Isocitrate dehydrogenase (NADP+)] phosphate
    2.7.11.6
      R04275 ATP + [Tyrosine-3-monoxygenase]  ADP + Phospho-[tyrosine-3-monoxygenase]
    2.7.11.7
      R04023 ATP + Myosin heavy chain  ADP + Myosin heavy-chain phosphate
    2.7.11.8
      R00162 ATP + Protein  ADP + Phosphoprotein
    2.7.11.9
      R00162 ATP + Protein  ADP + Phosphoprotein
    2.7.11.10
      R00162 ATP + Protein  ADP + Phosphoprotein
    2.7.11.11
      R00162 ATP + Protein  ADP + Phosphoprotein
    2.7.11.12
      R00162 ATP + Protein  ADP + Phosphoprotein
    2.7.11.13
      R00162 ATP + Protein  ADP + Phosphoprotein
    2.7.11.14
      R02903 ATP + Rhodopsin  ADP + Phosphorhodopsin
    2.7.11.15
      R03274 ATP + beta-Adrenergic receptor  ADP + Phospho-beta-adrenergic receptor
    2.7.11.17
      R00162 ATP + Protein  ADP + Phosphoprotein
      R02884 ATP + Caldesmon  ADP + Caldesmon phosphate
    2.7.11.18
      R03150 ATP + Myosin light chain  ADP + Myosin light chain phosphate
    2.7.11.19
      R00076 4 ATP + 2 Phosphorylase b  4 ADP + Phosphorylase a
    2.7.11.21
      R00162 ATP + Protein  ADP + Phosphoprotein
    2.7.11.22
      R00162 ATP + Protein  ADP + Phosphoprotein
    2.7.11.23
      R04358 ATP + [DNA-directed RNA polymerase]  ADP + Phospho-[DNA-directed RNA polymerase]
    2.7.11.24
      R00162 ATP + Protein  ADP + Phosphoprotein
    2.7.11.25
      R00162 ATP + Protein  ADP + Phosphoprotein
    2.7.11.26
      R03744 ATP + tau-Protein  ADP + O-Phospho-tau-protein
    2.7.11.28
      R02980 ATP + Tropomyosin  ADP + O-Phosphotropomyosin
    2.7.11.29
      R04403 ATP + Low-density lipoprotein L-serine  ADP + Low-density lipoprotein O-phospho-L-serine
    2.7.11.30
      R00162 ATP + Protein  ADP + Phosphoprotein
    2.7.11.31
      R04555 ATP + [Hydroxymethylglutaryl-CoA reductase (NADPH)]  ADP + [Hydroxymethylglutaryl-CoA reductase (NADPH)] phosphate
    2.7.11.35
      R13188 ATP + [Protein]-L-serine  ADP + [Protein]-O-phospho-L-serine
      R13189 ATP + [Protein]-L-threonine  ADP + [Protein]-O-phospho-L-threonine
    2.7.11.38
      R13188 ATP + [Protein]-L-serine  ADP + [Protein]-O-phospho-L-serine
      R13189 ATP + [Protein]-L-threonine  ADP + [Protein]-O-phospho-L-threonine
    2.7.11.39
      R13188 ATP + [Protein]-L-serine  ADP + [Protein]-O-phospho-L-serine
      R13189 ATP + [Protein]-L-threonine  ADP + [Protein]-O-phospho-L-threonine
  2.7.12 Dual-specificity kinases (those acting on Ser/Thr and Tyr residues)
    2.7.12.1
      R00162 ATP + Protein  ADP + Phosphoprotein
      R02584 ATP + Protein tyrosine  ADP + Protein tyrosine phosphate
    2.7.12.2
      R00162 ATP + Protein  ADP + Phosphoprotein
      R02584 ATP + Protein tyrosine  ADP + Protein tyrosine phosphate
  2.7.13 Protein-histidine kinases
    2.7.13.1
      R02625 ATP + Protein histidine  ADP + Protein N(pi)-phospho-L-histidine
    2.7.13.2
      R02626 ATP + Protein histidine  ADP + Protein N(tau)-phospho-L-histidine
  2.7.14 Protein-arginine kinases
    2.7.14.1
      R11090 ATP + Protein-L-arginine  ADP + Protein N(omega)-phospho-L-arginine
  2.7.99 Other protein kinases
    2.7.99.1
      R04312 Diphosphate + Microsomal-membrane protein  Orthophosphate + O-Phospho-microsomal-membrane protein
  2.7.- Transferring phosphorus-containing groups
    2.7.-.-
      R05923 Phosphatidylethanolamine + G00140  1,2-Diacyl-sn-glycerol + G00141
      R05924 Phosphatidylethanolamine + G00141  1,2-Diacyl-sn-glycerol + G00151
      R08107 Phosphatidylethanolamine + G00149  1,2-Diacyl-sn-glycerol + G13044
      R12351 G13128 + Phosphatidylethanolamine  G00148 + 1,2-Diacyl-sn-glycerol
      R12702 Phosphatidylethanolamine + G13044  1,2-Diacyl-sn-glycerol + G13152
2.8 Transferring sulfur-containing groups
  2.8.1 Sulfurtransferases
    2.8.1.1
      R01931 Thiosulfate + Cyanide ion  Sulfite + Thiocyanate
    2.8.1.2
      R03105 Mercaptopyruvate + Thioredoxin  Hydrogen sulfide + Pyruvate + Thioredoxin disulfide
      R12689 Mercaptopyruvate + [Protein]-L-cysteine  Pyruvate + [Protein]-S-sulfanyl-L-cysteine
      R12690 [Protein]-S-sulfanyl-L-cysteine + Thioredoxin  Hydrogen sulfide + [Protein]-L-cysteine + Thioredoxin disulfide
    2.8.1.3
      R01875 Thiosulfate + 2 Glutathione + H+  Sulfite + Glutathione disulfide + Hydrogen sulfide
    2.8.1.4
      R03923 L-Cysteine + 'Activated' tRNA  L-Serine + tRNA containing a thionucleotide
      R07461 [Enzyme]-S-sulfanylcysteine + Adenylyl-[sulfur-carrier protein] + Reduced acceptor  AMP + Thiocarboxy-[sulfur-carrier protein] + [Enzyme]-cysteine + Acceptor
    2.8.1.5
      R05072 Thiosulfate + Dithioerythritol + H+  Sulfite + Hydrogen sulfide + 4,5-cis-Dihydroxy-1,2-dithiacyclohexane
    2.8.1.6
      R01078 Dethiobiotin + Sulfur donor + 2 S-Adenosyl-L-methionine + 2 e- + 2 H+  Biotin + 2 L-Methionine + 2 5'-Deoxyadenosine
    2.8.1.7
      R07460 [Enzyme]-cysteine + L-Cysteine  [Enzyme]-S-sulfanylcysteine + L-Alanine
      R11528 L-Cysteine + [Protein]-L-cysteine  L-Alanine + [Protein]-S-sulfanyl-L-cysteine
      R11529 [Enzyme]-S-sulfanylcysteine + [Protein]-L-cysteine  [Enzyme]-cysteine + [Protein]-S-sulfanyl-L-cysteine
    2.8.1.8
      R07767 [Protein]-N6-(octanoyl)-L-lysine + [Fe-S] cluster scaffold protein carrying a [4Fe-4S]2+ cluster + 2 S-Adenosyl-L-methionine + 2 Reduced [2Fe-2S] ferredoxin + 8 H+  [Protein]-N6-[(R)-dihydrolipoyl]-L-lysine + [Fe-S] cluster scaffold protein + 2 Hydrogen sulfide + 4 Fe2+ + 2 L-Methionine + 2 5'-Deoxyadenosine + 2 Oxidized [2Fe-2S] ferredoxin
      R12423 [Lipoyl-carrier protein E2]-N6-octanoyl-L-lysine + [Fe-S] cluster scaffold protein carrying a [4Fe-4S]2+ cluster + 2 S-Adenosyl-L-methionine + 2 Reduced [2Fe-2S] ferredoxin + 8 H+  Enzyme N6-(dihydrolipoyl)lysine + [Fe-S] cluster scaffold protein + 2 Hydrogen sulfide + 4 Fe2+ + 2 L-Methionine + 2 5'-Deoxyadenosine + 2 Oxidized [2Fe-2S] ferredoxin
      R12424 [Glycine cleavage system H]-N6-octanoyl-L-lysine + [Fe-S] cluster scaffold protein carrying a [4Fe-4S]2+ cluster + 2 S-Adenosyl-L-methionine + 2 Reduced [2Fe-2S] ferredoxin + 8 H+  Dihydrolipoylprotein + [Fe-S] cluster scaffold protein + 2 Hydrogen sulfide + 4 Fe2+ + 2 L-Methionine + 2 5'-Deoxyadenosine + 2 Oxidized [2Fe-2S] ferredoxin
    2.8.1.9
      R11583 Molybdoenzyme molybdenum cofactor + L-Cysteine + Reduced acceptor + H+  Thio-molybdenum cofactor + L-Alanine + H2O + Acceptor
    2.8.1.10
      R10247 1-Deoxy-D-xylulose 5-phosphate + Iminoglycine + Thiocarboxy-[sulfur-carrier protein]  2-[(2R,5Z)-2-Carboxy-4-methylthiazol-5(2H)-ylidene]ethyl phosphate + Sulfur-carrier protein + 2 H2O
    2.8.1.11
      R07461 [Enzyme]-S-sulfanylcysteine + Adenylyl-[sulfur-carrier protein] + Reduced acceptor  AMP + Thiocarboxy-[sulfur-carrier protein] + [Enzyme]-cysteine + Acceptor
    2.8.1.12
      R09395 Precursor Z + 2 Thiocarboxy-[sulfur-carrier protein]  Molybdopterin + 2 Sulfur-carrier protein
    2.8.1.13
      R08700 tRNA uridine + [Enzyme]-S-sulfanylcysteine + ATP  tRNA containing 2-thiouridine + [Enzyme]-cysteine + AMP + Diphosphate
    2.8.1.16
      R12505 Hydrogen sulfide + L-Aspartate 4-semialdehyde + 2 Reduced ferredoxin + 2 H+  L-Homocysteine + H2O + 2 Oxidized ferredoxin
    2.8.1.17
      R09153 [Protein]-S-sulfanyl-L-cysteine + Sulfoacetaldehyde + 4 Reduced ferredoxin + 4 H+  [Protein]-L-cysteine + Coenzyme M + 4 Oxidized ferredoxin
    2.8.1.-
      R13641 Hercynine + [Protein]-S-sulfanyl-L-cysteine  Ergothioneine + [Protein]-L-cysteine
  2.8.2 Sulfotransferases
    2.8.2.1
      R01242 3'-Phosphoadenylyl sulfate + Phenol  Adenosine 3',5'-bisphosphate + Aryl sulfate
    2.8.2.2
      R00629 Alcohol + 3'-Phosphoadenylyl sulfate  Alkyl sulfate + Adenosine 3',5'-bisphosphate
      R03405 3'-Phosphoadenylyl sulfate + Dehydroepiandrosterone  Adenosine 3',5'-bisphosphate + Dehydroepiandrosterone sulfate
      R08977 Cholesterol + 3'-Phosphoadenylyl sulfate  Cholesterol sulfate + Adenosine 3',5'-bisphosphate
      R08978 Pregnenolone + 3'-Phosphoadenylyl sulfate  3beta-Hydroxypregn-5-en-20-one sulfate + Adenosine 3',5'-bisphosphate
    2.8.2.3
      R02809 3'-Phosphoadenylyl sulfate + Amine  Adenosine 3',5'-bisphosphate + Sulfamate
      R01861 3'-Phosphoadenylyl sulfate + Aniline  Adenosine 3',5'-bisphosphate + Benzenamine sulfate
    2.8.2.4
      R02350 3'-Phosphoadenylyl sulfate + Estrone  Adenosine 3',5'-bisphosphate + Estrone 3-sulfate
    2.8.2.5
      R02180 3'-Phosphoadenylyl sulfate + Chondroitin  Adenosine 3',5'-bisphosphate + Chondroitin 4-sulfate
    2.8.2.6
      R01027 3'-Phosphoadenylyl sulfate + Choline  Adenosine 3',5'-bisphosphate + Choline sulfate
    2.8.2.7
      R04476 3'-Phosphoadenylyl sulfate + UDP-N-acetyl-D-galactosamine 4-sulfate  Adenosine 3',5'-bisphosphate + UDP-N-acetyl-D-galactosamine 4,6-bissulfate
    2.8.2.8
      R02122 3'-Phosphoadenylyl sulfate + [Heparan sulfate]-glucosamine  Adenosine 3',5'-bisphosphate + [Heparan sulfate]-N-sulfoglucosamine
      R13047 3'-Phosphoadenylyl sulfate + Heparosan D-glucuronate  Adenosine 3',5'-bisphosphate + Heparosan-N-sulfate D-glucuronate
    2.8.2.9
      R04213 3'-Phosphoadenylyl sulfate + L-Tyrosine methyl ester  Adenosine 3',5'-bisphosphate + L-Tyrosine methyl ester 4-sulfate
    2.8.2.10
      R03138 3'-Phosphoadenylyl sulfate + Renilla luciferin  Adenosine 3',5'-bisphosphate + Luciferyl sulfate
    2.8.2.11
      R04017 3'-Phosphoadenylyl sulfate + Galactosylceramide  Adenosine 3',5'-bisphosphate + Sulfatide
      R05105 3'-Phosphoadenylyl sulfate + Digalactosylceramide  Adenosine 3',5'-bisphosphate + Digalactosylceramide sulfate
      R06122 Galabiosylceramide + 3'-Phosphoadenylyl sulfate  Digalactosylceramide sulfate + Adenosine 3',5'-bisphosphate
      R06279 3'-Phosphoadenylyl sulfate + Galactosylceramide  Adenosine 3',5'-bisphosphate + Sulfatide
      R10805 3'-Phosphoadenylyl sulfate + Galactosyl-1-alkyl-2-acylglycerol  Adenosine 3',5'-bisphosphate + Seminolipid
      R12960 3'-Phosphoadenylyl sulfate + Lactosylceramide  Adenosine 3',5'-bisphosphate + Lactosylceramide sulfate
    2.8.2.13
      R03700 3'-Phosphoadenylyl sulfate + Psychosine  Adenosine 3',5'-bisphosphate + Psychosine sulfate
    2.8.2.14
      R03987 3'-Phosphoadenylyl sulfate + Taurolithocholate  Adenosine 3',5'-bisphosphate + Taurolithocholate sulfate
      R07287 3'-Phosphoadenylyl sulfate + Glycolithocholate  Adenosine 3',5'-bisphosphate + Sulfoglycolithocholate
      R08977 Cholesterol + 3'-Phosphoadenylyl sulfate  Cholesterol sulfate + Adenosine 3',5'-bisphosphate
      R08978 Pregnenolone + 3'-Phosphoadenylyl sulfate  3beta-Hydroxypregn-5-en-20-one sulfate + Adenosine 3',5'-bisphosphate
      R09444 7-Hydroxymethyl-12-methylbenz[a]anthracene + 3'-Phosphoadenylyl sulfate  7-Hydroxymethyl-12-methylbenz[a]anthracene sulfate + Adenosine 3',5'-bisphosphate
    2.8.2.15
      R03946 3'-Phosphoadenylyl sulfate + Phenolic steroid  Adenosine 3',5'-bisphosphate + Steroid O-sulfate
      R00535 3'-Phosphoadenylyl sulfate + Estradiol-17beta  Adenosine 3',5'-bisphosphate + Estradiol-17beta 3-sulfate
      R00536 3'-Phosphoadenylyl sulfate + 2-Methoxyestrone  Adenosine 3',5'-bisphosphate + 2-Methoxyestrone 3-sulfate
      R00537 3'-Phosphoadenylyl sulfate + 2-Methoxy-17beta-estradiol  Adenosine 3',5'-bisphosphate + 2-Methoxyestradiol-17beta 3-sulfate
      R02350 3'-Phosphoadenylyl sulfate + Estrone  Adenosine 3',5'-bisphosphate + Estrone 3-sulfate
    2.8.2.16
      R01236 3'-Phosphoadenylyl sulfate + Thiol  Adenosine 3',5'-bisphosphate + S-Alkyl thiosulfate
    2.8.2.17
      R02181 3'-Phosphoadenylyl sulfate + Chondroitin  Adenosine 3',5'-bisphosphate + Chondroitin 6-sulfate
      R07288 3'-Phosphoadenylyl sulfate + Dermatan  Adenosine 3',5'-bisphosphate + Dermatan 6'-sulfate
    2.8.2.18
      R02839 3'-Phosphoadenylyl sulfate + Cortisol  Adenosine 3',5'-bisphosphate + Cortisol 21-sulfate
    2.8.2.19
      R04643 3'-Phosphoadenylyl sulfate + alpha-D-Glucosyl-1,6-alpha-D-glucosyl-1,6-alpha-D-glucosyl-1,3-1-O-alkyl-2-O-acylglycerol  Adenosine 3',5'-bisphosphate + 6-Sulfo-alpha-D-glucosyl-1,6-alpha-D-glucosyl-1,6-alpha-D-glucosyl-1,3-1-O-alkyl-2-O-acylglycerol
    2.8.2.20
      R02586 3'-Phosphoadenylyl sulfate + Protein tyrosine  Adenosine 3',5'-bisphosphate + Protein tyrosine-O-sulfate
    2.8.2.21
      R03553 3'-Phosphoadenylyl sulfate + Keratan sulfate  Adenosine 3',5'-bisphosphate + Keratan sulfate
    2.8.2.22
      R02996 Aryl sulfate + Phenol  Phenol + Aryl sulfate
    2.8.2.23
      R05798 3'-Phosphoadenylyl sulfate + [Heparan sulfate]-glucosamine  Adenosine 3',5'-bisphosphate + [Heparan sulfate]-glucosamine 3-sulfate
    2.8.2.24
      R03214 3'-Phosphoadenylyl sulfate + Desulfoglucotropeolin  Adenosine 3',5'-bisphosphate + Glucotropaeolin
      R08167 Indolylmethyl-desulfoglucosinolate + 3'-Phosphoadenylyl sulfate  Glucobrassicin + Adenosine 3',5'-bisphosphate
    2.8.2.25
      R02159 3'-Phosphoadenylyl sulfate + Quercetin  Adenosine 3',5'-bisphosphate + Quercetin 3-sulfate
    2.8.2.26
      R02632 3'-Phosphoadenylyl sulfate + Quercetin 3-sulfate  Adenosine 3',5'-bisphosphate + Quercetin 3,3'-bissulfate
    2.8.2.27
      R02633 3'-Phosphoadenylyl sulfate + Quercetin 3-sulfate  Adenosine 3',5'-bisphosphate + Quercetin 3,4'-bissulfate
    2.8.2.28
      R03289 3'-Phosphoadenylyl sulfate + Quercetin 3,3'-bissulfate  Adenosine 3',5'-bisphosphate + Quercetin 3,3',7-trissulfate
      R06809 Quercetin 3,4'-bissulfate + 3'-Phosphoadenylyl sulfate  Quercetin 3,4',7-trissulfate + Adenosine 3',5'-bisphosphate
    2.8.2.29
      R05798 3'-Phosphoadenylyl sulfate + [Heparan sulfate]-glucosamine  Adenosine 3',5'-bisphosphate + [Heparan sulfate]-glucosamine 3-sulfate
    2.8.2.30
      R05798 3'-Phosphoadenylyl sulfate + [Heparan sulfate]-glucosamine  Adenosine 3',5'-bisphosphate + [Heparan sulfate]-glucosamine 3-sulfate
      R13048 3'-Phosphoadenylyl sulfate + Heparan sulfate containing L-iduronate 2-sulfate  Adenosine 3',5'-bisphosphate + 3-O-Sulfated heparan sulfate containing L-iduronate 2-sulfate
    2.8.2.31
      R07797 3'-Phosphoadenylyl sulfate + Petromyzonol  Adenosine 3',5'-bisphosphate + Petromyzonol 24-sulfate
    2.8.2.32
      R07798 3'-Phosphoadenylyl sulfate + Scymnol  Adenosine 3',5'-bisphosphate + 5beta-Scymnol sulfate
    2.8.2.33
      R10868 3'-Phosphoadenylyl sulfate + Dermatan 4-sulfate  Adenosine 3',5'-bisphosphate + Dermatan 4,6-sulfate
      R10869 3'-Phosphoadenylyl sulfate + Chondroitin 4-sulfate  Adenosine 3',5'-bisphosphate + Chondroitin 4,6-sulfate
    2.8.2.34
      R07289 3'-Phosphoadenylyl sulfate + Glycochenodeoxycholate  Adenosine 3',5'-bisphosphate + Glycochenodeoxycholate 7-sulfate
    2.8.2.35
      R10873 3'-Phosphoadenylyl sulfate + Dermatan  Adenosine 3',5'-bisphosphate + Dermatan 4-sulfate
    2.8.2.36
      R10655 3'-Phosphoadenylyl sulfate + Desulfo-A47934  Adenosine 3',5'-bisphosphate + A47934
    2.8.2.37
      R10971 3'-Phosphoadenylyl sulfate + alpha,alpha-Trehalose  Adenosine 3',5'-bisphosphate + 2-Sulfotrehalose
    2.8.2.38
      R08688 desulfo-Glucosinolate + 3'-Phosphoadenylyl sulfate  Glucosinolate + Adenosine 3',5'-bisphosphate
      R11887 3'-Phosphoadenylyl sulfate + 7-Methylthioheptyl-desulfoglucosinolate  Adenosine 3',5'-bisphosphate + 7-Methylthioheptyl glucosinolate
      R11888 3'-Phosphoadenylyl sulfate + 8-Methylthiooctyl-desulfoglucosinolate  Adenosine 3',5'-bisphosphate + 8-Methylthiooctyl glucosinolate
    2.8.2.39
      R11796 3'-Phosphoadenylyl sulfate + 12-Hydroxyjasmonate  Adenosine 3',5'-bisphosphate + 12-Sulfooxyjasmonate
    2.8.2.40
      R12794 3'-Phosphoadenylyl sulfate + omega-Hydroxy-beta-dihydromenaquinone-9  Adenosine 3',5'-bisphosphate + omega-Sulfo-beta-dihydromenaquinone-9
    2.8.2.-
      R08662 p-Hydroxybenzyldesulphoglucosinolate + 3'-Phosphoadenylyl sulfate  Sinalbin + Adenosine 3',5'-bisphosphate
      R08669 3-Methylthiopropyl-desulfoglucosinolate + 3'-Phosphoadenylyl sulfate  Glucoiberverin + Adenosine 3',5'-bisphosphate
      R08671 4-Methylthiobutyl-desulfoglucosinolate + 3'-Phosphoadenylyl sulfate  Glucoerucin + Adenosine 3',5'-bisphosphate
      R09181 1-Hydroxypyrene  1-Pyrenylsulfate
      R10751 3'-Phosphoadenylyl sulfate + OA-6129 B1  Adenosine 3',5'-bisphosphate + OA-6129 C
  2.8.3 CoA-transferases
    2.8.3.1
      R00928 Acetyl-CoA + Propanoate  Acetate + Propanoyl-CoA
      R01449 Lactoyl-CoA + Propanoate  (S)-Lactate + Propanoyl-CoA
      R05508 Lactoyl-CoA + Acetate  (S)-Lactate + Acetyl-CoA
    2.8.3.2
      R01559 Succinyl-CoA + Oxalate  Succinate + Oxalyl-CoA
    2.8.3.3
      R00743 Acetyl-CoA + Malonate  Acetate + Malonyl-CoA
    2.8.3.5
      R01780 Succinyl-CoA + 3-Oxo acid  Succinate + 3-Oxoacyl-CoA
      R00410 Succinyl-CoA + Acetoacetate  Succinate + Acetoacetyl-CoA
    2.8.3.6
      R02990 Succinyl-CoA + 3-Oxoadipate  Succinate + 3-Oxoadipyl-CoA
    2.8.3.8
      R00393 Acyl-CoA + Acetate  Fatty acid anion + Acetyl-CoA
      R01179 Butanoyl-CoA + Acetate  Butanoic acid + Acetyl-CoA
      R01359 Acetoacetyl-CoA + Acetate  Acetoacetate + Acetyl-CoA
      R07832 3-Hydroxy-5-oxohexanoate + Acetyl-CoA  3-Hydroxy-5-oxohexanoyl-CoA + Acetate
    2.8.3.9
      R01365 Butanoyl-CoA + Acetoacetate  Butanoic acid + Acetoacetyl-CoA
    2.8.3.10
      R01323 Acetyl-CoA + Citrate  Acetate + (3S)-Citryl-CoA
    2.8.3.11
      R02955 Acetyl-CoA + Citramalate  Acetate + (3S)-Citramalyl-CoA
      R03153 Acetyl-CoA + (S)-2-Methylmalate  Acetate + (3S)-Citramalyl-CoA
    2.8.3.12
      R03884 Acetyl-CoA + (E)-Glutaconate  Acetate + Glutaconyl-1-CoA
      R04000 Acetyl-CoA + 2-Hydroxyglutarate  Acetate + 2-Hydroxyglutaryl-CoA
      R05509 Acetyl-CoA + Acrylic acid  Acetate + Propenoyl-CoA
    2.8.3.13
      R02084 Succinyl-CoA + 3-Hydroxy-3-methylglutarate  Succinate + (S)-3-Hydroxy-3-methylglutaryl-CoA
    2.8.3.14
      R04057 Acetyl-CoA + 5-Hydroxypentanoate  Acetate + 5-Hydroxypentanoyl-CoA
    2.8.3.15
      R05588 Benzylsuccinate + Succinyl-CoA  Benzylsuccinyl-CoA + Succinate
    2.8.3.16
      R07290 Formyl-CoA + Oxalate  Formate + Oxalyl-CoA
    2.8.3.17
      R07796 (E)-Cinnamoyl-CoA + Phenyllactate  trans-Cinnamate + (R)-Phenyllactyl-CoA
      R12492 p-Coumaroyl-CoA + (R)-3-(4-Hydroxyphenyl)lactate  4-Coumarate + (R)-3-(4-Hydroxyphenyl)lactoyl-CoA
      R12493 3-(Indol-3-yl)acryloyl-CoA + (R)-(Indol-3-yl)lactate  3-Indoleacrylate + (R)-3-(Indol-3-yl)lactoyl-CoA
    2.8.3.18
      R10343 Succinyl-CoA + Acetate  Acetyl-CoA + Succinate
    2.8.3.19
      R10614 Acetyl-CoA + Oxalate  Acetate + Oxalyl-CoA
    2.8.3.20
      R10640 Succinyl-CoA + (R)-2-Methylmalate  Succinate + (3R)-Citramalyl-CoA
      R10641 Succinyl-CoA + (R)-Malate  Succinate + (R)-Malyl-CoA
    2.8.3.21
      R10643 (E)-4-(Trimethylammonio)but-2-enoyl-CoA + L-Carnitine  (E)-4-(Trimethylammonio)but-2-enoate + L-Carnitinyl-CoA
      R10644 4-Trimethylammoniobutanoyl-CoA + L-Carnitine  4-Trimethylammoniobutanoate + L-Carnitinyl-CoA
    2.8.3.22
      R00406 Succinyl-CoA + (S)-Malate  Succinate + L-Malyl-CoA
      R03154 Succinyl-CoA + (S)-2-Methylmalate  Succinate + (3S)-Citramalyl-CoA
    2.8.3.23
      R11206 Dihydrocaffeoyl-CoA + Caffeate  3,4-Dihydroxyphenylpropanoate + Caffeoyl-CoA
    2.8.3.24
      R11462 Isocaproyl-CoA + (R)-2-Hydroxyisocaproate  Isocaproate + (R)-2-Hydroxyisocaproyl-CoA
    2.8.3.25
      R07295 Deoxycholoyl-CoA + Cholic acid  Deoxycholic acid + Choloyl-CoA
      R11539 Lithocholoyl-CoA + Cholic acid  Lithocholic acid + Choloyl-CoA
    2.8.3.26
      R10904 Succinyl-CoA + Mesaconate  Succinate + 2-Methylfumaryl-CoA
    2.8.3.27
      R11773 Propanoyl-CoA + Succinate  Succinyl-CoA + Propanoate
    2.8.3.28
      R12981 Phenylsuccinate + Succinyl-CoA  2-Phenylsuccinyl-CoA + Succinate
      R12982 Phenylsuccinate + Succinyl-CoA  3-Phenylsuccinyl-CoA + Succinate
    2.8.3.-
      R00914 beta-Alanine  beta-Alanyl-CoA
      R02407 Succinyl-CoA + Itaconate  Succinate + Itaconyl-CoA
      R05336 4-Hydroxybutanoic acid + Acetyl-CoA  4-Hydroxybutyryl-CoA + Acetate
      R06904 2-Naphtylmethylsuccinic acid + Succinyl-CoA  Naphthyl-2-methyl-succinyl-CoA + Succinate
      R07881 2-Naphthoyl-CoA + H2O  2-Naphthoic acid + CoA
      R08097 Geranic acid + CoA  trans-Geranyl-CoA + H2O
      R10600 Acetyl-CoA + Itaconate  Acetate + Itaconyl-CoA
      R13035 Glutarate + Succinyl-CoA  Glutaryl-CoA + Succinate
  2.8.4 Transferring alkylthio groups
    2.8.4.1
      R04541 Coenzyme B + 2-(Methylthio)ethanesulfonate  Coenzyme M 7-mercaptoheptanoylthreonine-phosphate heterodisulfide + Methane
    2.8.4.3
      R10645 tRNA containing 6-isopentenyladenosine + Sulfur donor + 2 S-Adenosyl-L-methionine  2-Methylthio-N6-dimethylallyladenine in tRNA + S-Adenosyl-L-homocysteine + L-Methionine + 5'-Deoxyadenosine
      R10646 tRNA containing 6-isopentenyladenosine + Sulfur donor + S-Adenosyl-L-methionine  2-Thio-N6-dimethylallyladenine in tRNA + L-Methionine + 5'-Deoxyadenosine
      R10647 2-Thio-N6-dimethylallyladenine in tRNA + S-Adenosyl-L-methionine  2-Methylthio-N6-dimethylallyladenine in tRNA + S-Adenosyl-L-homocysteine
    2.8.4.4
      R10652 [Ribosomal protein uS12]-L-aspartate + Sulfur donor + 2 S-Adenosyl-L-methionine + Reduced acceptor  [Ribosomal protein uS12]-3-methylthioaspartate + S-Adenosyl-L-homocysteine + L-Methionine + 5'-Deoxyadenosine + Acceptor
    2.8.4.5
      R10649 N6-L-Threonylcarbamoyladenine in tRNA + Sulfur donor + 2 S-Adenosyl-L-methionine  2-Methylthio-N6-L-threonylcarbamoyladenine in tRNA + S-Adenosyl-L-homocysteine + L-Methionine + 5'-Deoxyadenosine
      R10650 N6-L-Threonylcarbamoyladenine in tRNA + Sulfur donor + S-Adenosyl-L-methionine  2-Thio-N6-L-threonylcarbamoyladenine in tRNA + L-Methionine + 5'-Deoxyadenosine
      R10651 2-Thio-N6-L-threonylcarbamoyladenine in tRNA + S-Adenosyl-L-methionine  2-Methylthio-N6-L-threonylcarbamoyladenine in tRNA + S-Adenosyl-L-homocysteine
    2.8.4.6
      R12946 S-Methyl-1-thio-D-xylulose 5-phosphate + Glutathione  1-Deoxy-D-xylulose 5-phosphate + S-(Methylsulfanyl)glutathione
  2.8.5 Thiosulfotransferases
    2.8.5.1
      R12092 O-Phospho-L-serine + Thiosulfate  S-Sulfo-L-cysteine + Orthophosphate
    2.8.5.2
      R12163 [SoxY protein]-L-cysteine + Thiosulfate + 2 Ferricytochrome c  [SoxY protein]-S-sulfosulfanyl-L-cysteine + 2 Ferrocytochrome c + 2 H+
      R12164 [SoxY protein]-S-sulfanyl-L-cysteine + Thiosulfate + 2 Ferricytochrome c  [SoxY protein]-S-(2-sulfodisulfanyl)-L-cysteine + 2 Ferrocytochrome c + 2 H+
2.9 Transferring selenium-containing groups
  2.9.1 Selenotransferases
    2.9.1.1
      R08219 L-Seryl-tRNA(Sec) + Selenophosphoric acid  L-Selenocysteinyl-tRNA(Sec) + Orthophosphate
    2.9.1.2
      R08224 O-Phosphoseryl-tRNA(Sec) + Selenophosphoric acid + H2O  L-Selenocysteinyl-tRNA(Sec) + 2 Orthophosphate
    2.9.1.3
      R12580 Selenophosphoric acid + Geranyl diphosphate + tRNA containing 5-[(methylamino)methyl]-2-thiouridylate + H2O  5-Methylaminomethyl-2-selenouridine in tRNA + (2E)-3,7-Dimethylocta-2,6-diene-1-thiol + Diphosphate + Orthophosphate
      R12581 Geranyl diphosphate + tRNA containing 5-[(methylamino)methyl]-2-thiouridylate  5-Methylaminomethyl-2-(S-geranyl)thiouridine in tRNA + Diphosphate
      R12582 Selenophosphoric acid + 5-Methylaminomethyl-2-(S-geranyl)thiouridine in tRNA  5-Methylaminomethyl-2-(Se-phospho)selenouridine in tRNA + (2E)-3,7-Dimethylocta-2,6-diene-1-thiol
      R12583 5-Methylaminomethyl-2-(Se-phospho)selenouridine in tRNA + H2O  5-Methylaminomethyl-2-selenouridine in tRNA + Orthophosphate
2.10 Transferring molybdenum- or tungsten-containing groups
  2.10.1 Molybdenumtransferases or tungstentransferases with sulfide groups as acceptors
    2.10.1.1
      R09735 Adenylated molybdopterin + Molybdate  Molybdoenzyme molybdenum cofactor + AMP + H2O
2.-
  2.-.-
    2.-.-.-
      R05670 3'-Keto-3'-deoxy-AMP  3'-Amino-3'-deoxy-AMP
      R05673 N-Acetyl-N6,N6,O-tridemethylpuromycin-5'-phosphate + S-Adenosyl-L-methionine  N-Acetyl-N6,O-didemethylpuromycin-5'-phosphate + S-Adenosyl-L-homocysteine
      R05674 N-Acetyl-N6,O-didemethylpuromycin-5'-phosphate + S-Adenosyl-L-methionine  N-Acetyl-O-demethylpuromycin-5'-phosphate + S-Adenosyl-L-homocysteine

## 3. Hydrolase reactions
3.1 Acting on ester bonds
  3.1.1 Carboxylic-ester hydrolases
    3.1.1.1
      R00630 Ester + H2O  Alcohol + Carboxylate
      R06728 Cocaine + H2O  Ecgonine methyl ester + Benzoate
      R08220 Capecitabine + H2O  5'-Deoxy-5-fluorocytidine + 1-Pentanol + CO2
      R08249 N-Acetylisoniazid + H2O  Acetylhydrazine + Isonicotinic acid
      R08251 Isoniazid + H2O  Isonicotinic acid + Hydrazine
      R08255 Irinotecan + H2O  SN-38 + 1,4'-Bipiperidine-1'-carboxylic acid
      R08258 NPC + H2O  SN-38 + 4-Amino-1-piperidinecarboxylic acid
      R08295 Monoethylglycinexylidide + H2O  2,6-Dimethylaniline + N-Ethylglycine
      R08300 Lidocaine + H2O  2,6-Dimethylaniline + N,N-Diethylglycine
    3.1.1.2
      R07342 Phenyl acetate + H2O  Phenol + Acetate
      R01241 Phenol + Acetate  Phenyl acetate + H2O
      R06893 4-Hydroxyphenyl acetate + H2O  Hydroquinone + Acetate
    3.1.1.3
      R01369 Triacylglycerol + H2O  Diacylglycerol + Carboxylate
      R02250 Triacylglycerol + H2O  1,2-Diacyl-sn-glycerol + Fatty acid
      R02687 1,2-Diacyl-sn-glycerol + H2O  1-Acylglycerol + Fatty acid
      R02688 1,2-Diacyl-sn-glycerol + H2O  2-Acylglycerol + Fatty acid
      R05209 Diacylglycerol + H2O  1-Acylglycerol + Carboxylate
    3.1.1.4
      R01313 Phosphatidylcholine + H2O  1-Acyl-sn-glycero-3-phosphocholine + Carboxylate
      R01315 Phosphatidylcholine + H2O  1-Acyl-sn-glycero-3-phosphocholine + Fatty acid
      R01317 Phosphatidylcholine + H2O  1-Acyl-sn-glycero-3-phosphocholine + Arachidonate
      R02053 Phosphatidylethanolamine + H2O  1-Acyl-sn-glycero-3-phosphoethanolamine + Fatty acid
      R03107 Plasmenylcholine + H2O  1-(1-Alkenyl)-sn-glycero-3-phosphocholine + Fatty acid
      R07064 Phosphatidylcholine + H2O  1-Acyl-sn-glycero-3-phosphocholine + Linoleate
      R07379 O-1-Alk-1-enyl-2-acyl-sn-glycero-3-phosphoethanolamine + H2O  1-(1-Alkenyl)-sn-glycero-3-phosphoethanolamine + Carboxylate
      R07387 1-Radyl-2-acyl-sn-glycero-3-phosphocholine + H2O  1-Organyl-2-lyso-sn-glycero-3-phosphocholine + Carboxylate
      R07859 Phosphatidylcholine + H2O  1-Acyl-sn-glycero-3-phosphocholine + (9Z,12Z,15Z)-Octadecatrienoic acid
    3.1.1.5
      R07291 1-Acyl-sn-glycero-3-phosphocholine + H2O  sn-Glycero-3-phosphocholine + Carboxylate
      R01309 Phosphatidylcholine + 2 H2O  sn-Glycero-3-phosphocholine + 2 Fatty acid
      R02744 sn-Glycero-3-phosphocholine + Carboxylate  2-Acyl-sn-glycero-3-phosphocholine + H2O
      R02746 1-Acyl-sn-glycero-3-phosphocholine + H2O  sn-Glycero-3-phosphocholine + Fatty acid
      R02747 2-Acyl-sn-glycero-3-phosphocholine + H2O  sn-Glycero-3-phosphocholine + Fatty acid
      R03416 1-Acyl-sn-glycero-3-phosphoethanolamine + H2O  Fatty acid + sn-Glycero-3-phosphoethanolamine
      R03417 2-Acyl-sn-glycero-3-phosphoethanolamine + H2O  Fatty acid + sn-Glycero-3-phosphoethanolamine
    3.1.1.6
      R00628 Acetic ester + H2O  Alcohol + Acetate
    3.1.1.7
      R01026 Acetylcholine + H2O  Choline + Acetate
    3.1.1.8
      R01029 Acylcholine + H2O  Choline + Carboxylate
      R01026 Acetylcholine + H2O  Choline + Acetate
    3.1.1.10
      R03563 Atropine + H2O  Tropine + Tropate
    3.1.1.11
      R02362 Pectin + n H2O  n Methanol + Pectate
      R06250 Pectin + n H2O  n Methanol + Pectic acid
    3.1.1.13
      R02115 Steryl ester + H2O  Sterol + Fatty acid
      R01462 Cholesterol ester + H2O  Cholesterol + Fatty acid
    3.1.1.14
      R05618 Chlorophyll a + H2O  Chlorophyllide + Phytol
      R09068 Chlorophyll b + H2O  Chlorophyllide b + Phytol
    3.1.1.15
      R02526 L-Arabinono-1,4-lactone + H2O  L-Arabinonate
    3.1.1.17
      R01519 D-Glucono-1,5-lactone + H2O  D-Gluconic acid
      R02933 L-Gulono-1,4-lactone + H2O  L-Gulonate
      R03751 epsilon-Caprolactone + H2O  6-Hydroxyhexanoic acid
      R04785 Dehydroascorbate + H2O  (4R,5S)-4,5,6-Trihydroxy-2,3-dioxohexanoate
    3.1.1.19
      R01484 D-Glucurono-6,2-lactone + H2O  D-Glucuronate
      R01483 D-Glucuronolactone + H2O  D-Glucuronate
    3.1.1.20
      R00053 Digallate + H2O  2 Gallate
    3.1.1.22
      R00048 (R)-3-((R)-3-Hydroxybutanoyloxy)butanoate + H2O  2 (R)-3-Hydroxybutanoate
    3.1.1.23
      R01351 1-Acylglycerol + H2O  Glycerol + Fatty acid
      R01352 2-Acylglycerol + H2O  Glycerol + Fatty acid
    3.1.1.24
      R02991 2-Oxo-2,3-dihydrofuran-5-acetate + H2O  3-Oxoadipate
    3.1.1.25
      R03708 gamma-Butyrolactone + H2O  4-Hydroxyacid
      R02933 L-Gulono-1,4-lactone + H2O  L-Gulonate
      R03034 D-Galactono-1,4-lactone + H2O  D-Galactonate
    3.1.1.26
      R03467 1,2-Diacyl-3-beta-D-galactosyl-sn-glycerol + 2 H2O  3-beta-D-Galactosyl-sn-glycerol + 2 Carboxylate
      R04471 3-beta-D-Galactosyl-sn-glycerol + 2 Fatty acid  1,2-Diacyl-3-beta-D-galactosyl-sn-glycerol + 2 H2O
    3.1.1.27
      R02992 4-Pyridoxolactone + H2O  4-Pyridoxate
    3.1.1.28
      R01924 O-Acylcarnitine + H2O  Fatty acid + L-Carnitine
    3.1.1.29
      R04238 N-Substituted aminoacyl-tRNA + H2O  N-Substituted amino acid + tRNA
    3.1.1.30
      R02714 D-Arabinono-1,4-lactone + H2O  D-Arabinonate
    3.1.1.31
      R02035 D-Glucono-1,5-lactone 6-phosphate + H2O  6-Phospho-D-gluconate
    3.1.1.32
      R01314 Phosphatidylcholine + H2O  2-Acyl-sn-glycero-3-phosphocholine + Carboxylate
      R01316 Phosphatidylcholine + H2O  2-Acyl-sn-glycero-3-phosphocholine + Fatty acid
      R02054 Phosphatidylethanolamine + H2O  2-Acyl-sn-glycero-3-phosphoethanolamine + Fatty acid
      R04034 Phosphatidylserine + H2O  2-Acyl-sn-glycero-3-phosphoserine + Fatty acid
      R07860 Phosphatidylcholine + H2O  2-Acyl-sn-glycero-3-phosphocholine + (9Z,12Z,15Z)-Octadecatrienoic acid
    3.1.1.33
      R00327 6-Acetyl-D-glucose + H2O  D-Glucose + Acetate
    3.1.1.34
      R01369 Triacylglycerol + H2O  Diacylglycerol + Carboxylate
      R01350 Glycerol + Fatty acid  Triacylglycerol
    3.1.1.35
      R03692 Dihydrocoumarin + H2O  3-(2-Hydroxyphenyl)propanoate
    3.1.1.36
      R03624 Limonoate D-ring-lactone + H2O  Limonoate
      R08462 Limonin + H2O  Limonoate A-ring-lactone
    3.1.1.37
      R03641 Testololactone + H2O  Testolate
    3.1.1.38
      R03702 Triacetate lactone + H2O  Triacetate
    3.1.1.39
      R03711 Actinomycin + H2O  Actinomycinic monolactone
    3.1.1.40
      R00054 Lecanoric acid + H2O  2 Orsellinate
    3.1.1.41
      R03062 Cephalosporin C + H2O  Deacetylcephalosporin C + Acetate
    3.1.1.42
      R02997 Chlorogenate + H2O  Caffeate + Quinate
    3.1.1.43
      R04191 alpha-Amino acid ester + H2O  alpha-Amino acid + Alcohol
    3.1.1.44
      R01144 Oxaloacetate 4-methyl ester + H2O  Oxaloacetate + Methanol
    3.1.1.45
      R03893 cis-4-Carboxymethylenebut-2-en-4-olide + H2O  2-Maleylacetate
      R05510 Protoanemonin + H2O  cis-Acetylacrylate
      R05511 cis-2-Chloro-4-carboxymethylenebut-2-en-1,4-olide + H2O  2-Chloromaleylacetate
      R06835 2,5-Dichloro-carboxymethylenebut-2-en-4-olide + H2O  2,5-Dichloro-4-oxohex-2-enedioate
      R06838 trans-4-Carboxymethylenebut-2-en-4-olide + H2O  2-Maleylacetate
      R08120 5-Fluoromuconolactone + H2O  2-Maleylacetate + Hydrofluoric acid
      R08121 4-Fluoromuconolactone + H2O  2-Maleylacetate + Hydrofluoric acid
      R09136 2,3,5-Trichlorodienelactone + H2O  2,3,5-Trichloromaleylacetate
      R09220 3-Chloro-2-methyldienelactone + H2O  3-Chloro-2-methylmaleylacetate
      R09222 2-Chloro-5-methyl-cis-dienelactone + H2O  2-Chloro-5-methylmaleylacetate
    3.1.1.46
      R03803 Deoxylimonate + H2O  Deoxylimononic acid D-ring-lactone
    3.1.1.47

Name of this hierarchy: Enzymatic Reactions
KEGG BRITE hierarchy br08201
